Regulation of cardiolipin metabolic process enabled by ptpmt1 Drer
Organism: Danio rerio
Type: Gene Ontology causal activity model
Gene products: ptpmt1

Activities:
1. activity of ptpmt1 [mutant phenotype: PMID 39279645]
   is causally upstream of or within regulation of cardiolipin metabolic process [mutant phenotype: PMID 39279645]

2. activity of ptpmt1 [mutant phenotype: PMID 39279645]
   is causally upstream of or within mitochondrial respiratory chain complex I assembly [mutant phenotype: PMID 39279645]

3. activity of ptpmt1 [mutant phenotype: PMID 39279645]
   is causally upstream of or within mitochondrial respiratory chain complex IV assembly [mutant phenotype: PMID 39279645]